# N1a-N1b:*-C1b:C2c-C2c
KEGG reaction class RC02652 (atom-type changes at the reaction centre, the different atoms and the matched atoms)

Substrate-product pairs
L-Arginine / Guanidine

Reactions
L-Arginine + 2-Oxoglutarate + Oxygen <=> L-Glutamate 5-semialdehyde + Guanidine + Succinate + CO2 (R09785)
